Pathway figure: Proposed biosynthetic schemes for bisretinoid formation
Paper: The Bisretinoids of Retinal Pigment Epithelium. Janet R. Sparrow, et al. Prog Retin Eye Res. ;31(2):121-135. PMC3288746, F1

Caption: Proposed biosynthetic schemes for bisretinoid formation. All-trans-retinal that is released from opsin after photoisomerization of ground state 11-cis-retinal reacts with phosphatidylethanolamine (PE) in the disk membrane to produce the N-retinyl-phosphatidylethanolamine Schiff base (NRPE). NRPE undergoes a [1,6] H-shift producing tautomer X. Reaction with a second molecule of all-trans-retinal leads to path a and the formation of a bisretinoid phosphatidyl-dihydropyridinium molecule (dihydropyridinium-A2PE). Dihydropyridinium-A2PE automatically loses one hydrogen to produce A2-dihydropyridine-phosphatidylethanolamine (A2-DHP-PE) or it can eliminate 2 hydrogens to form A2PE, a phosphatidyl-pyridinium bis-retinoid. Hydrolysis of the phosphate ester of A2PE, probably by the lysosomal enzyme phospholipase D, yields A2E. Alternatively, all-trans-retinal can add to tautomer × and after ring closure all-trans-retinal dimer will form (path b). Subsequent Schiff base reaction with PE yields all-trans-retinal dimer-PE. Dashed arrows indicate multiple steps in the pathway. Note that OP indicates retention of phosphatidic acid (glycerol, phosphate and fatty acids) originating from PE.
